BYSL (bystin-like)
Signalling relations curated in SPIKE. Organism: Homo sapiens.

- Interacts with: KRT8 (IP) [PMID 16713569]; TRIM37 (IP) [PMID 16189514, 16713569]; MAP3K14 (Y2H) [PMID 14743216, 17145710]; TRO (IP) [PMID 16713569]; CYP3A4 (IP) [PMID 16713569]; TROAP (IP) [PMID 16713569]; COIL (IP) [PMID 16713569]